MNXR177492: trans tetradec-2-enoyl-[acyl-carrier-protein] reductase (NADPH, B-specific)

Reaction: NADP(+) (MNXM5) + O-(S-tetradecanoylpantetheine-4'-phosphoryl)-L-serine residue (MNXM728549) = (2E)-Tetradecenoyl-[acp] (MNXM728724) + NADPH (MNXM738702)
Not balanced or not checked.
EC numbers: 1.3.1.10 (enoyl-[acyl-carrier-protein] reductase (NADPH, Si-specific)); 1.3.1.39 (enoyl-[acyl-carrier-protein] reductase (NADPH, Re-specific))

The same reaction in each source database:
- ModelSEED rxn25646 (trans tetradec-2-enoyl-[acyl-carrier-protein] reductase (NADPH, B-specific); RXN-9538.c; enoyl-[acyl-carrier-protein] reductase (NADPH) (n-C14:0); trans tetradec-2-enoyl-[ACP] reductase): NADP + Myristoyl-ACPs = NADPH + 2 H+ + (2E)-Tetradecenoyl-[acp]
- ModelSEED rxn34711 (enoyl-[acyl-carrier-protein] reductase (NADPH) (n-C14:0); R_EAR140y; trans tetradec-2-enoyl-[ACP] reductase; trans tetradec-2-enoyl-[acyl-carrier-protein] reductase (NADPH, B-specific)): NADPH + 2 H+ + (2E)-Tetradecenoyl-[acp] = NADP + Myristoyl-ACPs
